# L-tyrosine ammonia-lyase (trans-p-hydroxycinnamate-forming)
KEGG reaction R00737

Equation:
L-Tyrosine <=> 4-Coumarate + Ammonia

Compounds:
  Ammonia (C00014, NH3)
  L-Tyrosine (C00082, C9H11NO3)
  4-Coumarate (C00811, C9H8O3)

Substrate-product pairs:
  L-Tyrosine / 4-Coumarate (RC00361)

Pathways:
  Tyrosine metabolism (map00350)
  Phenylpropanoid biosynthesis (map00940)
  Metabolic pathways (map01100)
  Biosynthesis of secondary metabolites (map01110)

Modules:
  Monolignol biosynthesis, phenylalanine/tyrosine => monolignol (M00039)

Enzymes:
  tyrosine ammonia-lyase (EC 4.3.1.23)
  phenylalanine/tyrosine ammonia-lyase (EC 4.3.1.25)

Orthologs:
  tyrosine ammonia-lyase (K10774)
  phenylalanine/tyrosine ammonia-lyase (PTAL, K13064)

Cross-references:
  RHEA: 24909
